Organism: Homo sapiens
Source: PhosphoSitePlus regulatory sites

Modified sites with a known effect (1):
- S95 phosphorylation: PLCLLRVsLLCALRA | function: protein degradation; intracellular localization | process: carcinogenesis, induced; cell motility, induced; apoptosis, induced | note: ; S95A mutant promotes Aurora A degradation and ubiquitylation | PMID 21807936

Protein: PHLDA1 (pleckstrin homology like domain family A member 1)
Protein type: Apoptosis; Nucleolus
UniProt: Q8WV24
